L-valine biosynthesis in Brucella suis (strain ATCC 23445 / NCTC 10510)

Class: Amino-acid biosynthesis

Sub-pathway: L-valine from pyruvate
Step 2 of 4: Ketol-acid reductoisomerase (NADP(+)), gene ilvC (BSUIS_A1431), UniProt B0CHG8, EC 1.1.1.86
  (2R)-2,3-dihydroxy-3-methylbutanoate + NADP(+) = (2S)-2-acetolactate + NADPH + H(+) [RHEA:22068]
  (2R,3R)-2,3-dihydroxy-3-methylpentanoate + NADP(+) = (S)-2-ethyl-2-hydroxy-3-oxobutanoate + NADPH + H(+) [RHEA:13493]
  Cofactors: Mg(2+)
  Evidence for the pathway: by sequence model
Step 3 of 4: Dihydroxy-acid dehydratase, gene ilvD (BSUIS_A0103), UniProt B0CIL1, EC 4.2.1.9
  (2R)-2,3-dihydroxy-3-methylbutanoate => 3-methyl-2-oxobutanoate + H2O [RHEA:24809]
  (2R,3R)-2,3-dihydroxy-3-methylpentanoate => (S)-3-methyl-2-oxopentanoate + H2O [RHEA:27694]
  Cofactors: [2Fe-2S] cluster, Mg(2+)
  Evidence for the pathway: by sequence model
